Pathway: (R)-pantothenate biosynthesis
Organism: Staphylococcus aureus (strain MSSA476)

Class: Cofactor biosynthesis

Sub-pathway: (R)-pantoate from 3-methyl-2-oxobutanoate
Step 1 of 2: 3-methyl-2-oxobutanoate hydroxymethyltransferase, gene panB (SAS2484), UniProt Q6G677, EC 2.1.2.11
  (6R)-5,10-methylene-5,6,7,8-tetrahydrofolate + 3-methyl-2-oxobutanoate + H2O = 2-dehydropantoate + (6S)-5,6,7,8-tetrahydrofolate [RHEA:11824]
  Cofactors: Mg(2+)
  Location: Cytoplasm
  Evidence for the pathway: by sequence model

Sub-pathway: beta-alanine from L-aspartate
Step 1 of 1: Aspartate 1-decarboxylase, gene panD (SAS2482), UniProt Q6G679, EC 4.1.1.11
  L-aspartate + H(+) = beta-alanine + CO2 [RHEA:19497]
  Cofactors: pyruvate
  Location: Cytoplasm
  Function: Catalyzes the pyruvoyl-dependent decarboxylation of aspartate to produce beta-alanine.
  Evidence for the pathway: by sequence model

Sub-pathway: (R)-pantothenate from (R)-pantoate and beta-alanine
Step 1 of 1: Pantothenate synthetase, gene panC (SAS2483), UniProt Q6G678, EC 6.3.2.1
  (R)-pantoate + beta-alanine + ATP = (R)-pantothenate + AMP + diphosphate + H(+) [RHEA:10912]
  Location: Cytoplasm
  Evidence for the pathway: by sequence model
